# Larsen syndrome
KEGG disease H02048
Category: Congenital malformation

Larsen syndrome is an autosomal dominant skeletal dysplasia characterized by the craniofacial abnormalities, multiple congenital dislocations of the large joints, and nontapering fingers. Recently, Larsen syndrome was shown to be caused by mutations in FLNB, encoding the cytoskeletal protein filamin B.

Genes:
- FLNB (filamin B)

Pathways:
- MAPK signaling pathway (hsa04010)
- Focal adhesion (hsa04510)

Subgroups:
- Larsen-like syndrome

Classification:
- Human diseases in ICD-11 classification > 20 Developmental anomalies > Multiple developmental anomalies or syndromes > LD24  Syndromes with skeletal anomalies as a major feature

Cross-references:
- ICD-11: LD24.E
- OMIM: 150250

References:
- Bicknell LS et al. A molecular and clinical study of Larsen syndrome caused by mutations in FLNB. J Med Genet 44:89-98 (2007) doi:10.1136/jmg.2006.043687
- Becker R et al. Clinical variability of Larsen syndrome: diagnosis in a father after sonographic detection of a severely affected fetus. Clin Genet 57:148-50 (2000) doi:10.1034/j.1399-0004.2000.570210.x
